Reaction: 4 citrate + 2 Fe(2+) + NADP(+) = 2 Fe(III)dicitrate + NADPH
Not balanced or not checked.
Compounds:
- citrate (MNXM1107752; chebi:16947), C6H5O7, charge -3, SMILES O=C([O-])CC(O)(CC(=O)[O-])C(=O)[O-]
- Fe(2+) (MNXM1370983; chebi:29033), Fe, charge 2, SMILES [Fe+2]
- NADP(+) (MNXM5; chebi:58349), C21H25N7O17P3, charge -3, SMILES NC(=O)C1=CC=C[N+]([C@@H]2O[C@H](COP(=O)([O-])OP(=O)([O-])OC[C@H]3O[C@@H](N4C=NC5=C4N=CN=C5N)[C@H](OP(=O)([O-])[O-])[C@@H]3O)[C@@H](O)[C@H]2O)=C1
- Fe(III)dicitrate (MNXM1107801; biggM:fe3dcit), C12H22FeO14, charge 0, SMILES OC1CC2(O)CC(O)O[Fe]34(O1)(OC(O)CC(O)(CC(O)O3)C(O)O4)OC2O
- NADPH (MNXM738702; chebi:57783), C21H26N7O17P3, charge -4, SMILES NC(=O)C1=CN([C@@H]2O[C@H](COP(=O)([O-])OP(=O)([O-])OC[C@H]3O[C@@H](N4C=NC5=C4N=CN=C5N)[C@H](OP(=O)([O-])[O-])[C@@H]3O)[C@@H](O)[C@H]2O)C=CC1

The same reaction in each source database:
- BiGG: 4 Citrate + 2 Fe2+ mitochondria + H+ + Nicotinamide adenine dinucleotide phosphate = Nicotinamide adenine dinucleotide phosphate - reduced + 2 Fe(III)dicitrate

Names: Ferric-dicitrate reductase via nadph

Source identifiers: BiGG FE3DCITR5
MetaNetX MNXR157440
